PHACTR2 (phosphatase and actin regulator 2)
Signalling relations curated in SPIKE. Organism: Homo sapiens.

Interacts with: AHSA1 [PMID 17474147]; SRC [PMID 17474147]; GRB2 [PMID 17474147]; NCK1 [PMID 17474147]; NCOA1 [PMID 17474147]; PIK3R1 [PMID 17474147]; PLCG1 [PMID 17474147]; CRK [PMID 17474147]